Patl1 (MGI:MGI:2147679)
Organism: Mus musculus
Type: Gene Ontology causal activity model

Annotated activities:
- Patl1 has G-quadruplex RNA binding [sequence orthology: PMID 20826699]
- Patl1 acts causally upstream of or within negative regulation of translation [sequence orthology: PMID 20826699]
- Patl1 has poly(G) binding [sequence orthology: PMID 20826699]
- Patl1 has poly(U) RNA binding [sequence orthology: PMID 20826699]
- Patl1 has translation repressor activity [sequence orthology: PMID 20826699]
Other statements:
- Patl1 (located in P-body) [sequence orthology: PMID 20826699]
- Patl1 (located in cytoplasm) [sequence orthology: PMID 20826699]
- poly(G) binding
- poly(U) RNA binding